Category: familial paraganglioma
Organism: Homo sapiens
Source: CancerGeneCensus, cancer syndrome

Members (3):
- SDHB, SDHC, SDHD